# SCARB1
Organism: Homo sapiens
Protein name: Scavenger receptor class B member 1

Receptors in cell-cell communication lists:
1. PTDSS1 (Phosphatidylserine synthase 1): listed by Baccin 2019 (via LIANA), HPMR (via LIANA), OmniPath ligrecextra; most lists have ligand and receptor the other way round; PMID 8999945, 12016218